Olfr522 (MGI:MGI:3030356)
Organism: Mus musculus
Type: Gene Ontology causal activity model

Annotated activities:
- Or6ae1 acts causally upstream of or within G protein-coupled receptor signaling pathway [sequence alignment: PMID 14611657]
- Or6ae1 acts causally upstream of or within sensory perception of smell [sequence alignment: PMID 14611657]
- Or6ae1 has olfactory receptor activity [sequence alignment: PMID 14611657]
Other statements:
- Or6ae1 (located in membrane) [sequence alignment: PMID 14611657]